Pectin degradation in Salmonella typhi

Class: Glycan metabolism

Sub-pathway: 2-dehydro-3-deoxy-D-gluconate from pectin
Step 4 of 5: 4-deoxy-L-threo-5-hexosulose-uronate ketol-isomerase, gene kduI (STY3163), UniProt Q8Z3Z9, EC 5.3.1.17
  5-dehydro-4-deoxy-D-glucuronate = 3-deoxy-D-glycero-2,5-hexodiulosonate [RHEA:23896]
  Cofactors: Zn(2+)
  Function: Catalyzes the isomerization of 5-dehydro-4-deoxy-D-glucuronate to 3-deoxy-D-glycero-2,5-hexodiulosonate.
  Evidence for the pathway: by sequence model
